Simplified signaling pathway: this simplified signaling cartoon encompasses all significant molecular changes detected in this study in spleen, hippocampus, and plasma after PEA treatment (PEA/sal)
Broad Lipidomic and Transcriptional Changes of Prophylactic PEA Administration in Adult Mice. Raissa Lerner, et al. Front Neurosci. 2019;13:527. PMC6580993, F9

Simplified signaling pathway: this simplified signaling cartoon encompasses all significant molecular changes detected in this study in spleen, hippocampus, and plasma after PEA treatment (PEA/sal). Decreased molecular levels compared to Sal are displayed in red while increased ones in green, respectively. Where lipid level alteration where restricted to a time point, they were specified in red color. The proposed pathways are inferred from published studies that show correlations between the targeted molecules under defined physiological or pathophysiological contexts. This graphic gives also an idea how the PEA-derived splenic molecular phenotype leads to a general state of decreased acute inflammation and increased resolution of inflammation and cell survival/growth. Similarly, possible interrelation between the transcriptional changes (mRNA) by PEA is depicted.

Automatic matches of the figure's words to Homo sapiens gene names (unchecked): MAPK11, CRH, GLA, IL18, BDNF, PGD, LPA, SKI, IL1B, PPARA, GPR55, PPARD
